ASAH2: innate immunity interactions
Curated in InnateDB. Organism: Homo sapiens.

ASAH2 interacts with POLR2F (transcriptional regulation; ASAH2 dna). chromatin immunoprecipitation assay, lymphocyte, Burkitt lymphoma cell line, PMID 23994473